5-(2'-Formylethyl)-4,6-dihydroxypicolinate
KEGG compound C05654
Also called: 5-(beta-Formylethyl)-4,6-dihydroxypicolinate

Properties
Formula: C9H9NO5
Exact mass: 211.0481
Mol weight: 211.17

Reactions
5-(2'-Formylethyl)-4,6-dihydroxypicolinate + NAD+ + H2O <=> 5-(2'-Carboxyethyl)-4,6-dihydroxypicolinate + NADH + H+ (R04916, EC 1.2.1.-)
5-(2'-Formylethyl)-4,6-dihydroxypicolinate + NADP+ + H2O <=> 5-(2'-Carboxyethyl)-4,6-dihydroxypicolinate + NADPH + H+ (R04917, EC 1.2.1.-)
5-(2'-Formylethyl)-4,6-dihydroxypicolinate + CO2 <=> 5-(3'-Carboxy-3'-oxopropyl)-4,6-dihydroxypicolinate (R04918)

Pathways
Tryptophan metabolism (map00380)

Cross-references
PubChem: 7965
ChEBI: 2010 86003
J-GLOBAL: J2.377.150K
